Type: synthetic organic

Targets:
B2 receptor [BDKRB2] (antagonist, selective; pIC50 8.1; human; PMID 9203620)
B2 receptor [BDKRB2] (antagonist, selective; pA2 8.2; human; PMID 9095082)

Ligand: FR173657